OptFlux repository model iHZ565: Pyrimidine Metabolism
Organism: Sinorhizobium meliloti 1021
42 reactions and 32 genes.

- Orotidine 5'-phosphate + Diphosphate <-> Orotate + 5-Phospho-alpha-D-ribose 1-diphosphate in the cytosol. orotate phosphoribosyltransferase (EC 2.4.2.10), encoded by SMc02165.
- (S)-Dihydroorotate + O2 <-> Hydrogen peroxide + Orotate in the cytosol. dihydoorotic acid dehydrogenase (EC 1.3.3.1), encoded by SMc02245.
- 5-Phospho-alpha-D-ribose 1-diphosphate + Uracil <-> Diphosphate + UMP in the cytosol. uracil phosphoribosyltransferase (r) (EC 2.4.2.9), encoded by SMc04121.
- H2O + UMP -> Phosphate + Uridine in the cytosol. 5'-nucleotidase (UMP) (EC 3.1.3.5), encoded by (SMc02063) or (SMc04018).
- ATP [cytosol] + UMP [cytosol] <-> ADP [cytosol] + UDP C9H11N2O12P2. UMP kinase (EC 2.7.4.14), encoded by (SMc00334) or (SMc02099).
- ATP [cytosol] + UDP C9H11N2O12P2 <-> ADP [cytosol] + UTP [cytosol]. nucleoside-diphosphate kinase (ATP:UDP) (EC 2.7.4.6), encoded by SMc00595.
- UTP [cytosol] + CTP [cytosol] + GTP [cytosol] + 2.6 ATP [cytosol] + 5.6 H2O [cytosol] -> 4 RNA c + 4 Diphosphate [cytosol] + 1.6 ADP [cytosol] + 1.6 Phosphate [cytosol] + 1.6 H+ [cytosol]. RNA(ADD) (EC 2.7.7.6), encoded by SMc01285.
- ATP + L-Glutamine + H2O + UTP -> ADP + CTP + L-Glutamate + 2 H+ + Phosphate in the cytosol. CTP synthase (glutamine) (EC 6.3.4.2), encoded by SMc01025.
- ATP + CDP <-> ADP + CTP in the cytosol. nucleoside-diphosphate kinase (ATP:CDP) (EC 2.7.4.6), encoded by SMc00595.
- CTP + H+ + H2O -> Ammonium + UTP in the cytosol. dCTP deaminase (EC 3.5.4.13), encoded by SMc02218.
- L-Glutamate + (S)-Methylmalonate semialdehyde <-> L-3-Amino-isobutanoate + 2-Oxoglutarate in the cytosol. L-3-aminoisobutyrate transaminase (EC 2.6.1.18), encoded by (SMc01534) or (SMc04388).
- CMP + H2O -> Cytidine + Phosphate in the cytosol. 5'-nucleotidase (CMP) (EC 3.1.3.5), encoded by (SMc02063) or (SMc04018).
- Cytidine + H+ + H2O -> Ammonium + Uridine in the cytosol. cytidine deaminase (EC 3.5.4.5), encoded by SMc04124.
- Cytidine + H2O -> Cytosine + D-Ribose in the cytosol. Cytidine hydrolase (EC 3.2.2.8), encoded by SMc03175.
- Cytosine + H+ + H2O -> Ammonium + Uracil in the cytosol. Cytosine deaminase (EC 3.5.4.1), encoded by (SMa2371) or (SMc02420).
- Deoxyuridine + Phosphate <-> 2-Deoxy-D-ribose 1-phosphate + Uracil in the cytosol. deoxyuridine phosphorylase (EC 2.4.2.1), encoded by (SMc04122) and (SMc04123).
- 5,6-dihydrouracil + NAD+ <-> H+ + NADH + Uracil in the cytosol. dihydrouracil dehydrogenase (NAD) (EC 1.3.1.2), encoded by SMc01815.
- 5,6-dihydrouracil + H2O -> N-Carbamoyl-beta-alanine + H+ in the cytosol. dihydropyrimidinase (5,6-dihydrouracil) (EC 3.5.2.2), encoded by SMc01821.
- N-Carbamoyl-beta-alanine + 2 H+ + H2O -> beta-Alanine + CO2 + Ammonium in the cytosol. b-ureidopropionase (EC 3.5.1.6), encoded by SMc01820.
- (S)-Dihydroorotate + H2O <-> N-Carbamoyl-L-aspartate + H+ in the cytosol. dihydroorotase (EC 3.5.2.3), encoded by (SMc01361) and (SMc02166).
- 5,6-Dihydrothymine + H2O -> 3-Ureidoisobutyrate + H+ in the cytosol. dihydropyrimidinase (dihydrothymine) (EC 3.5.2.2), encoded by SMc01821.
- 3-Ureidoisobutyrate + 2 H+ + H2O -> L-3-Amino-isobutanoate + CO2 + Ammonium in the cytosol. beta-ureidopropionase (EC 3.5.1.6), encoded by SMc01820.
- ATP + dUDP <-> ADP + dUTP in the cytosol. nucleoside-diphosphate kinase (ATP:dUDP) (EC 2.7.4.6), encoded by SMc00595.
- dUTP + H2O -> dUMP + H+ + Diphosphate in the cytosol. dUTP diphosphatase (EC 3.6.1.23), encoded by (SMc00461) or (SMc01051).
- dUMP + 5,10-Methylenetetrahydrofolate -> 7,8-Dihydrofolate + dTMP in the cytosol. thymidylate synthase (EC 2.1.1.45), encoded by SMc01444.
- dTMP + H2O -> Phosphate + Thymidine in the cytosol. 5'-nucleotidase (dTMP) (EC 3.1.3.5), encoded by (SMc02063) or (SMc04018).
- ATP + Thymidine -> ADP + dTMP + H+ in the cytosol. thymidine kinase (ATP:thymidine) (EC 2.7.1.21), encoded by SMc02736.
- ATP + dTMP <-> ADP + dTDP in the cytosol. dTMP kinase (EC 2.7.4.9), encoded by SMc01189.
- ATP + dTDP <-> ADP + dTTP in the cytosol. nucleoside-diphosphate kinase (ATP:dTDP) (EC 2.7.4.6), encoded by SMc00595.
- dCMP + H2O -> Deoxycytidine + Phosphate in the cytosol. 5'-nucleotidase (dCMP) (EC 3.1.3.5), encoded by (SMc02063) or (SMc04018).
- Deoxycytidine + H+ + H2O -> Deoxyuridine + Ammonium in the cytosol. deoxycytidine deaminase (EC 3.5.4.5), encoded by SMc04124.
- Deoxyuridine + GTP -> dUMP + GDP + H+ in the cytosol. deoxyuridine kinase (GTP:Deoxyuridine) (EC 2.7.1.21), encoded by SMc02736.
- dUDP + H2O -> dUMP + H+ + Phosphate in the cytosol. nucleoside-diphosphatase (dUDP) (EC 2.7.4.9), encoded by SMc01189.
- ATP + CMP <-> ADP + CDP in the cytosol. cytidylate kinase (CMP) (EC 2.7.4.14), encoded by SMc00334.
- CDP + Reduced thioredoxin -> dCDP + H2O + Oxidized thioredoxin in the cytosol. ribonucleoside-diphosphate reductase (CDP) (EC 1.17.4.1), encoded by SMc01237.
- ATP + dCDP <-> ADP + dCTP in the cytosol. nucleoside-diphosphate kinase (ATP:dCDP) (EC 2.7.4.6), encoded by SMc00595.
- dCTP + H+ + H2O -> dUTP + Ammonium in the cytosol. dCTP deaminase (EC 3.5.4.13), encoded by SMc02218.
- dCMP + dGTP <-> dCDP + dGDP in the cytosol. cytidylate kinase (dCMP,dGTP) (EC 2.7.4.14), encoded by SMc00334.
- H+ + NADPH + Oxidized thioredoxin <-> NADP+ + Reduced thioredoxin in the cytosol. Thioredoxin reductase (NADPH) reversible (EC 1.8.1.9), encoded by SMc01224.
- 5-Methylcytosine + H+ + H2O -> Ammonium + Thymine in the cytosol. 5-Methylcytosine aminohydrolase (EC 3.5.2.3), encoded by (SMc01361) and (SMc02166).
- 5,6-Dihydrothymine + NADP+ <-> H+ + NADPH + Thymine in the cytosol. dihydrothymin dehydrogenase (NADP) (EC 1.3.1.2), encoded by SMc01815.
- H+ + Orotidine 5'-phosphate -> CO2 + UMP in the cytosol. orotidine-5'-phosphate decarboxylase (EC 4.1.1.23), encoded by SMc00412.

Genes: SMc04122, SMc04123, SMc00461, SMc01051, SMc02165, SMa2371, SMc02420, SMc00595, SMc01237, SMc02063, SMc04018, SMc01821, SMc01361, SMc02166, SMc01820, SMc01534, SMc04388, SMc01815, SMc04121, SMc01285, SMc01189, SMc00334, SMc02736, SMc02218, SMc04124, SMc02099, SMc01444, SMc03175, SMc01025, SMc02245, SMc01224, SMc00412